Penicillamine hydrochloride
KEGG drug D08330
Also called: Pemine (TN)

Properties
- Formula: C5H11NO2S. HCl
- Exact mass: 185.0277
- Mol weight: 185.67

Efficacy
- Antidote, Antirheumatic, Chelating agent

Interactions
- Drug interaction

Class
- Anti-inflammatory
- DG01985  Disease modifying anti-rheumatic drug (DMARD)
- Vitamin and mineral
- DG01692  Chelator

Classification
- Anatomical Therapeutic Chemical (ATC) classification > M MUSCULO-SKELETAL SYSTEM > M01 ANTIINFLAMMATORY AND ANTIRHEUMATIC PRODUCTS > M01C SPECIFIC ANTIRHEUMATIC AGENTS > M01CC Penicillamine and similar agents > M01CC01 Penicillamine
- Drug groups > Anti-inflammatory > DG01985  Disease modifying anti-rheumatic drug (DMARD) > DG00763  Penicillamine
- Drug groups > Vitamin and mineral > DG01692  Chelator > DG00763  Penicillamine

Comment
- ATC code: M01CC01
- Chemical structure group: DG00763
- Product (DG00763): D00496<JP/US>

Cross-references
- CAS: 2219-30-9
- PubChem: 96025017
- LigandBox: D08330
- J-GLOBAL: J300.856H
